Rosuvastatin
KEGG drug group DG00357

Class:
  Hypolipidemic agent
  DG01946  Hypolipidemic agent
  DG01660  HMG-CoA reductase inhibitor
  Transporter substrate
  DG01913  ABCG2 substrate
  DG02856  SLCO1B1 substrate

Members:
  D08492  Rosuvastatin (INN)
  D01915  Rosuvastatin calcium (JP19/USP)  <JP/US>

Comment:
  ATC code: C10AA07
